MNXR193567: reaction in the MetaNetX namespace

Reaction: dTDP-beta-L-rhamnose + alpha-D-Glc-(1->3)-alpha-D-GalNAc-PP-Und = alpha-L-Rha-(1->4)-alpha-D-Glc-(1->3)-alpha-D-GalNAc-PP-Und + dTDP + H(+)
Mass and charge balanced.
Compounds:
- dTDP-beta-L-rhamnose (MNXM1106112; chebi:57510), C16H24N2O15P2, charge -2, SMILES CC1=CN([C@H]2C[C@H](O)[C@@H](COP(=O)([O-])OP(=O)([O-])O[C@H]3O[C@@H](C)[C@H](O)[C@@H](O)[C@H]3O)O2)C(=O)NC1=O
- alpha-D-Glc-(1->3)-alpha-D-GalNAc-PP-Und (MNXM1132645; metacycM:CPD-23928), C69H113NO17P2, charge -2, SMILES CC(=O)N[C@H]1[C@@H](OP(=O)([O-])OP(=O)([O-])OC/C=C(/C)CC/C=C(/C)CC/C=C(/C)CC/C=C(/C)CC/C=C(/C)CC/C=C(/C)CC/C=C(/C)CC/C=C(/C)CC/C=C(\C)CC/C=C(\C)CCC=C(C)C)O[C@H](CO)[C@H](O)[C@@H]1O[C@H]1O[C@H](CO)[C@@H](O)[C@H](O)[C@H]1O
- alpha-L-Rha-(1->4)-alpha-D-Glc-(1->3)-alpha-D-GalNAc-PP-Und (MNXM1132646; metacycM:CPD-23929), C75H123NO21P2, charge -2, SMILES CC(=O)N[C@H]1[C@@H](OP(=O)([O-])OP(=O)([O-])OC/C=C(/C)CC/C=C(/C)CC/C=C(/C)CC/C=C(/C)CC/C=C(/C)CC/C=C(/C)CC/C=C(/C)CC/C=C(/C)CC/C=C(\C)CC/C=C(\C)CCC=C(C)C)O[C@H](CO)[C@H](O)[C@@H]1O[C@H]1O[C@H](CO)[C@@H](O[C@@H]2O[C@@H](C)[C@H](O)[C@@H](O)[C@H]2O)[C@H](O)[C@H]1O
- dTDP (MNXM152; chebi:58369), C10H13N2O11P2, charge -3, SMILES CC1=CN([C@H]2C[C@H](O)[C@@H](COP(=O)([O-])OP(=O)([O-])[O-])O2)C(=O)NC1=O
- H(+) (MNXM1; mnx:PROTON), H, charge 1, SMILES [H+]
EC numbers: 2.4.1

The same reaction in each source database:
- MetaCyc RXN-21961: dTDP-beta-L-rhamnose + alpha-D-Glc-(1->3)-alpha-D-GalNAc-PP-Und => dTDP + alpha-L-Rha-(1->4)-alpha-D-Glc-(1->3)-alpha-D-GalNAc-PP-Und + H+
